Nitrobenzoates
Drosophila melanogaster, Comparative Toxicogenomics Database, MeSH D009579

Nitrobenzoates results in decreased activity of protein:
- Adh (PMID 2108721)

Nitrobenzoates results in decreased activity of protein mutant form:
- Adh (PMID 2108721)
